Organism: Escherichia coli K-12 MG1655
EC: 7.-.-.-
General function: oxidation-reduction process
Specific function: Part of a membrane complex involved in electron transport. Required to maintain the reduced state of SoxR.

## Gene Ontology
Function: 4 iron, 4 sulfur cluster binding; electron carrier activity; metal ion binding; oxidation-reduction process; plasma membrane

Protein: Electron transport complex subunit RsxC (rsxC, b1629, UniProt P77611)